Heat shock protein HSP 90-beta (gene HSP90AB1, UniProt P08238, HMDBP14537); also called HSP 90, Heat shock 84 kDa, HSP 84, HSP84

Organism: Homo sapiens
Specific function: Molecular chaperone that promotes the maturation, structural maintenance and proper regulation of specific target proteins involved for instance in cell cycle control and signal transduction. Undergoes a functional cycle linked to its ATPase activity. This cycle probably induces conformational changes in the client proteins, thereby causing their activation. Interacts dynamically with various co-chaperones that modulate its substrate recognition, ATPase cycle and chaperone function (PubMed:16478993, PubMed:19696785). Engages with a range of client protein classes via its interaction with various co-chaperone proteins or complexes, that act as adapters, simultaneously able to interact with the specific client and the central chaperone itself. Recruitment of ATP and co-chaperone followed by client protein forms a functional chaperone. After the completion of the chaperoning process, properly folded client protein and co-chaperone leave HSP90 in an ADP-bound partially open conformation and finally, ADP is released from HSP90 which acquires an open conformation for the next cycle (PubMed:27295069, PubMed:26991466). Apart from its chaperone activity, it also plays a role in the regulation of the transcription machinery. HSP90 and its co-chaperones modulate transcription at least at three different levels. They first alter the steady-state levels of certain transcription factors in response to various physiological cues. Second, they modulate the activity of certain epigenetic modifiers, such as histone deacetylases or DNA methyl transferases, and thereby respond to the change in the environment. Third, they participate in the eviction of histones from the promoter region of certain genes and thereby turn on gene expression (PubMed:25973397). Antagonizes STUB1-mediated inhibition of TGF-beta signaling via inhibition of STUB1-mediated SMAD3 ubiquitination and degradation (PubMed:24613385). Promotes cell differentiation by chaperoning BIRC2 and thereby protecting from auto-ubiquitination and degradation by the proteasomal machinery (PubMed:18239673). Main chaperone involved in the phosphorylation/activation of the STAT1 by chaperoning both JAK2 and PRKCE under heat shock and in turn, activates its own transcription (PubMed:20353823). Involved in the translocation into ERGIC (endoplasmic reticulum-Golgi intermediate compartment) of leaderless cargos (lacking the secretion signal sequence) such as the interleukin 1/IL-1; the translocation process is mediated by the cargo receptor TMED10 (PubMed:32272059).
Domains: HATPase_c (PF02518), HSP90 (PF00183)

Pathways
Antigen processing and presentation (map04612); Chemical carcinogenesis - receptor activation (map05207); Estrogen signaling pathway (map04915); Fluid shear stress and atherosclerosis (map05418); IL-17 signaling pathway (map04657); Lipid and atherosclerosis (map05417); Necroptosis (map04217); NOD-like receptor signaling pathway (map04621); PI3K-Akt signaling pathway (map04151); Progesterone-mediated oocyte maturation (map04914); Prostate cancer (map05215); Protein processing in endoplasmic reticulum (map04141); Salmonella infection (map05132); Th17 cell differentiation (map04659)

Associated metabolites
TGF-beta

Gene Ontology
Biological process: response to drug; xenobiotic metabolic process; positive regulation of protein serine/threonine kinase activity; placenta development; positive regulation of nitric oxide biosynthetic process; positive regulation of protein kinase B signaling cascade; protein folding; response to cocaine; response to salt stress; cellular response to heat; negative regulation of neuron apoptotic process; positive regulation of cell size; positive regulation of protein binding; protein stabilization; positive regulation of protein localization to cell surface; positive regulation of protein import into nucleus; negative regulation of cell cycle arrest; positive regulation of peptidyl-serine phosphorylation; cellular response to organic cyclic compound; response to unfolded protein; axon extension; central nervous system neuron axonogenesis; regulation of interferon-gamma-mediated signaling pathway; regulation of type I interferon-mediated signaling pathway; cellular response to interleukin-4; telomere maintenance via telomerase; positive regulation of phosphoprotein phosphatase activity; positive regulation of cell differentiation; negative regulation of proteasomal protein catabolic process; neutrophil degranulation; supramolecular fiber organization; chaperone-mediated protein complex assembly; establishment of cell polarity; positive regulation of tau-protein kinase activity; positive regulation of telomerase activity; regulation of cellular protein localization; regulation of protein ubiquitination; telomerase holoenzyme complex assembly; regulation of cellular response to heat; Fc-gamma receptor signaling pathway involved in phagocytosis; purinergic nucleotide receptor signaling pathway; negative regulation of proteasomal ubiquitin-dependent protein catabolic process; virion attachment to host cell; positive regulation of transforming growth factor beta receptor signaling pathway; negative regulation of complement-dependent cytotoxicity; negative regulation of protein metabolic process; negative regulation of transforming growth factor beta activation; positive regulation of cyclin-dependent protein kinase activity
Cellular component: cytosol; cytoplasm; mitochondrion; extracellular vesicular exosome; plasma membrane; nucleus; membrane; cell surface; perinuclear region of cytoplasm; extracellular region; neuronal cell body; apical plasma membrane; nucleoplasm; basolateral plasma membrane; melanosome; brush border membrane; lysosomal membrane; inclusion body; protein-containing complex; secretory granule lumen; axonal growth cone; dendritic growth cone; ficolin-1-rich granule lumen; aryl hydrocarbon receptor complex; dynein axonemal particle; HSP90-CDC37 chaperone complex; ooplasm; sperm head plasma membrane
Molecular function: ATP binding; RNA binding; protein homodimerization activity; identical protein binding; GTP binding; protein kinase binding; peptide binding; ATPase activity; double-stranded RNA binding; ATP-dependent protein binding; dATP binding; protein dimerization activity; UTP binding; heat shock protein binding; kinase binding; cadherin binding; unfolded protein binding; ion channel binding; ubiquitin protein ligase binding; disordered domain specific binding; nitric-oxide synthase regulator activity; protein folding chaperone; DNA polymerase binding; CTP binding; histone deacetylase binding; sulfonylurea receptor binding; tau protein binding; TPR domain binding; MHC class II protein complex binding; histone methyltransferase binding; protein kinase regulator activity

References
PMID 14574404, PMID 14702039, PMID 15489334, PMID 15592455, PMID 19608861, PMID 18669648, PMID 17081983, PMID 18088087, PMID 11230166, PMID 17525332, PMID 17081065, PMID 18318008, PMID 18042044, PMID 9150948, PMID 16478993, PMID 18620420, PMID 2469626, PMID 2492519, PMID 7588731, PMID 20068231, PMID 15159550, PMID 23186163, PMID 21269460, PMID 24275569, PMID 25944712, PMID 21406692, PMID 14654843, PMID 16139798, PMID 18320024, PMID 24613385, PMID 3301534, PMID 2768249, PMID 8180474, PMID 9482106, PMID 15581363, PMID 15358771, PMID 16580629, PMID 18239673, PMID 18400751, PMID 19696785, PMID 20599762, PMID 20353823, PMID 21908771, PMID 22828320, PMID 22843495, PMID 22848402, PMID 23585225, PMID 23428871, PMID 23431407, PMID 24880080, PMID 24681825, PMID 25973397, PMID 26517842, PMID 27295069, PMID 26991466, PMID 32272059, PMID 15217611